Regulon: SO2282 regulon
Species: Shewanella putrefaciens CN-32
Database: RegPrecise 3
Biological process: Metabolite transport
Regulator family: GntR/MocR
Regulator locus tag: Sputcn32_2134
Regulog: SO2282 - Shewanellaceae
Regulator type: Transcription factor
Size: 2 genes in 2 operons
Method: comparative genomics reconstruction; positions are relative to the first gene's start codon

Regulated operons:
Operon SO2282
  Sites: AATTGTATG-(0)-CATACATTG at -82 (score 7); TATTGTTAT-(1)-AGTACAATT at -7 (score 7.6)
  SO2282 (Sputcn32_2134): Transcriptional regulator, GntR family
Operon PF01810
  Sites: AATTGTACT-(1)-ATAACAATA at -104 (score 7.6); CAATGTATG-(0)-CATACAATT at -28 (score 7)
  PF01810 (Sputcn32_2133): Transporter, LysE family
